Organism: Parafrankia sp. (strain EAN1pec)

Sub-pathway: malonyl-CoA from acetyl-CoA
Step 1 of 1: Acetyl-coenzyme A carboxylase carboxyl transferase subunits beta/alpha, gene accD (Franean1_3951), UniProt A8L4H3, EC 2.1.3.15
  N(6)-carboxybiotinyl-L-lysyl-[protein] + acetyl-CoA = N(6)-biotinyl-L-lysyl-[protein] + malonyl-CoA [RHEA:54728]
  Cofactors: Zn(2+)
  Location: Cytoplasm

Pathway: malonyl-CoA biosynthesis (lipid metabolism) in Parafrankia sp. (strain EAN1pec).
